MNXR129622: mannosyl-glycoprotein endo-beta-N-acetylglucosaminidase

Reaction: 2-Deoxy-2-difluoroacetamido-beta-D-glucopyranoside (MNXM165895) + 4-methylumbelliferone (MNXM3866) = 4-Methylumbelliferyl-2-deoxy-2-difluoroacetamido-beta-D-glucopyranoside (MNXM166428) + H2O (WATER)
Not balanced or not checked.
Compounds:
- 2-Deoxy-2-difluoroacetamido-beta-D-glucopyranoside (MNXM165895; sabiorkM:25199)
- 4-methylumbelliferone (MNXM3866; chebi:17224), C10H8O3, charge 0, SMILES CC1=CC(=O)OC2=C1C=CC(O)=C2
- 4-Methylumbelliferyl-2-deoxy-2-difluoroacetamido-beta-D-glucopyranoside (MNXM166428; sabiorkM:25298)
- H2O (WATER; mnx:WATER), H2O, charge 0, SMILES [H]O[H]
EC numbers: 3.2.1.96 (mannosyl-glycoprotein endo-beta-N-acetylglucosaminidase)

The same reaction in each source database:
- SABIO-RK 10332: H2O + 4-Methylumbelliferyl-2-deoxy-2-difluoroacetamido-beta-D-glucopyranoside = 4-Methylumbelliferone + 2-Deoxy-2-difluoroacetamido-beta-D-glucopyranoside
